alpha-D-arabinofuranose (cpd23209) in ModelSEED biochemistry

formula C5H10O5, charge 0, mass 150.0; SMILES OC[C@H]1O[C@H](O)[C@@H](O)[C@@H]1O; InChIKey HMFHBZSHGGEWLO-MBMOQRBOSA-N

Synonyms: alpha-D-arabinose

MetaCyc CPD-12044

Formed in:
- H2O [inside] + ATP [inside] + alpha-D-arabinofuranose [outside] => ADP [inside] + Phosphate [inside] + H+ [inside] + alpha-D-arabinofuranose [inside] (rxn18390, EC 3.6.3.17)
Consumed in:
- NADP + alpha-D-arabinofuranose <=> NADPH + H+ + D-Arabinono-1,4-lactone (rxn35585, EC 1.1.1.117)
- NAD + alpha-D-arabinofuranose <=> NADH + H+ + D-Arabinono-1,4-lactone (rxn35586, EC 1.1.1.117)